Ermn (MGI:MGI:1925017)
GO-CAM causal activity model. Organism: Mus musculus.

Annotated activities:
- Ermn has actin filament binding [direct assay: PMID 16421295]
- Ermn acts causally upstream of or within actin filament organization (occurs in oligodendrocyte) [direct assay: PMID 16421295]
- Ermn acts causally upstream of or within morphogenesis of a branching structure [direct assay: PMID 16421295]
- Ermn acts causally upstream of or within regulation of cell shape [direct assay: PMID 16421295]
- Ermn acts causally upstream of or within regulation of cell projection organization [direct assay: PMID 16421295]
- Ermn acts causally upstream of or within actin filament organization (occurs in astrocyte) [direct assay: PMID 16421295]
Other statements:
- Ermn (located in filopodium (part of oligodendrocyte)) [direct assay: PMID 16421295]
- Ermn (located in internode region of axon (part of oligodendrocyte; part of cerebellum)) [direct assay: PMID 16421295]
- Ermn (located in internode region of axon (part of oligodendrocyte; part of medulla oblongata)) [direct assay: PMID 16421295]
- Ermn (located in internode region of axon (part of spinal cord; part of oligodendrocyte)) [direct assay: PMID 16421295]
- Ermn (located in myelin sheath (part of medulla oblongata; part of oligodendrocyte)) [direct assay: PMID 16421295]
- Ermn (located in myelin sheath (part of oligodendrocyte; part of cerebellum)) [direct assay: PMID 16421295]
- Ermn (located in myelin sheath (part of spinal cord; part of oligodendrocyte)) [direct assay: PMID 16421295]
- Ermn (located in neuronal cell body (part of cerebellum; part of oligodendrocyte)) [direct assay: PMID 16421295]
- Ermn (located in neuronal cell body (part of oligodendrocyte; part of medulla oblongata)) [direct assay: PMID 16421295]
- Ermn (located in neuronal cell body (part of oligodendrocyte; part of spinal cord)) [direct assay: PMID 16421295]
- Ermn (located in paranode region of axon (part of oligodendrocyte; part of cerebellum)) [direct assay: PMID 16421295]
- Ermn (located in paranode region of axon (part of oligodendrocyte; part of medulla oblongata)) [direct assay: PMID 16421295]
- Ermn (located in paranode region of axon (part of oligodendrocyte; part of spinal cord)) [direct assay: PMID 16421295]